NDRG3: pathway-derived functional interactions
Reactome functional interaction network. Organism: Homo sapiens.

NDRG3 is acted on by [expression control] YY1.